MNXR192097: Barbiturate amidohydrolase

Reaction: barbiturate + H2O = 3-oxo-3-ureidopropanoate
Mass and charge balanced.
EC numbers: 3.5.2.1 (barbiturase)

The same reaction in each source database:
- MetaCyc BARBITURASE-RXN: H+ + barbiturate + H2O => ureidomalonate
- Rhea 18653: barbiturate + H2O = 3-oxo-3-ureidopropanoate
- ModelSEED rxn06105 (Barbiturate amidohydrolase; R02139; barbiturase; barbiturate amidohydrolase (3-oxo-3-ureidopropanoate-forming)): H2O + Malonylurea = Malonuric acid
